MNXR169090: reaction in the MetaNetX namespace

Reaction: guanosine(2270) in 21S rRNA + S-adenosyl-L-methionine = 2'-O-methylguanosine(2270) in 21S rRNA + S-adenosyl-L-homocysteine
Not balanced or not checked.
Compounds:
- guanosine(2270) in 21S rRNA (MNXM1090389; rheaG:11905)
- S-adenosyl-L-methionine (MNXM1363767; chebi:59789), C15H23N6O5S, charge 1, SMILES C[S+](CC[C@H]([NH3+])C(=O)[O-])C[C@H]1O[C@@H](N2C=NC3=C2N=CN=C3N)[C@H](O)[C@@H]1O
- 2'-O-methylguanosine(2270) in 21S rRNA (MNXM1090390; rheaG:11906)
- S-adenosyl-L-homocysteine (MNXM1102167; chebi:57856), C14H20N6O5S, charge 0, SMILES NC1=NC=NC2=C1N=CN2[C@@H]1O[C@H](CSCC[C@H]([NH3+])C(=O)[O-])[C@@H](O)[C@H]1O

The same reaction in each source database:
- Rhea 47768: guanosine(2270) in 21S rRNA + S-adenosyl-L-methionine = 2'-O-methylguanosine(2270) in 21S rRNA + S-adenosyl-L-homocysteine + H(+)
